Organism: Homo sapiens
Source: UniProt keyword, keyword

Members (31):
- B3GALNT2, B4GAT1, BET1, CHKB, COL12A1, COL6A1, COL6A2, COL6A3, CRPPA, DAG1, DPM1, DPM2, DPM3, FKRP, FKTN, GGPS1, GIPC1, GMPPB, GOSR2, INPP5K, ITGA7, LAMA2, LARGE1, LMNA, POMGNT1, POMGNT2, POMK, POMT1, POMT2, RXYLT1, TRIP4

Category: Congenital muscular dystrophy